Metabolic pathway schematic
SERCA1 Expression Enhances the Metabolic Efficiency of Improved Contractility in Post Ischemic Hearts. J. Michael O'Donnell, et al. J Mol Cell Cardiol. ;47(5):614. PMC2818126, F2

Metabolic pathway schematic. Two key regulatory enzymes of mitochondrial metabolism include the αketoglutarate dehydrogenase (αKGDH) and pyruvate dehydrogenase (PDH). αKGDH balances TCA cycle flux to exchange of metabolite across the αKG-malate carrier. PDH is a key enzyme regulating the balance between glucose and fatty acid (palmitate) oxidation. Both αKGDH and PDH are sensitive to Ca2+ load in normal heart. In this study, we determined if both responded to the reported reduction in calcium overload observed in reperfused hearts overexpressing SERCA1 (). We found metabolite exchange across the αKG-malate carrier increased with SERCA1 expression, while the balance between palmitate and glucose oxidation via PDH was unaffected.

Automatic matches of the figure's words to Homo sapiens gene names (unchecked): PDHB, PDHA1, DLAT, PDHX, WDTC1, DLD, PDHA2
